Complex: Glutamate receptor 4 complex, metabotropic
Species: Homo sapiens
Database: CORUM
Synonyms: GRM4 homodimer
Functions: G protein-coupled receptor signaling pathway; G protein-coupled glutamate receptor signaling pathway; glutamate receptor activity
Cell line: COS-7 cells
Purification: fluorescent resonance energy transfer
Reference: PMID 20826542

Subunits (1):
- GRM4 (glutamate metabotropic receptor 4): Metabotropic glutamate receptor 4; 2 copies
